Organism: Homo sapiens

Regulation collected from pathway and interaction resources:
1. AKT1 (RAC-alpha serine/threonine-protein kinase) acts on [this gene product] [HPRD, PhosphoSite, dbPTM, iPTMnet; PMID 17256767, 26685127, 18691976]
2. CDK1 (Cyclin-dependent kinase 1) acts on [this gene product] [PhosphoSite; PMID 24519934, 28017591]
3. Phosphorylation at Ser412 by CDK1 [PhosphoSite]
4. Phosphorylation at Ser448 by CDK1 [PhosphoSite]
5. Phosphorylation at Ser473 by CDK1 [PhosphoSite]
6. Phosphorylation at Ser486 by AKT1 [HPRD, PhosphoSite, dbPTM; PMID 17256767, 18691976]
7. Binding partners, no direction known: H4C6 [HINT, Lit-BM-17; PMID 19410544, 20080577, 21478274]; [this gene product] [IntAct, Lit-BM-17; PMID 23771058]; IMMT [HPRD, SPIKE; PMID 16169070]; STT3A [HPRD, SPIKE; PMID 16169070]

Intercellular roles and location: intracellular

Target: HJURP
Identifier: Q8NCD3
Protein name: Holliday junction recognition protein